Pathway: fatty acid biosynthesis
Organism: Shigella dysenteriae

Class: Lipid metabolism

Member: Acyl carrier protein, gene acpP, UniProt P0A1A0
  Location: Cytoplasm
  Function: Carrier of the growing fatty acid chain in fatty acid biosynthesis.
